# guanidinodeoxy-scyllo-inositol-4-phosphatase
EC 3.1.3.40
Class: Hydrolases > Acting on ester bonds > Phosphoric-monoester hydrolases
Systematic name: 1-guanidino-1-deoxy-scyllo-inositol-4-phosphate 4-phosphohydrolase
Also called: 1-guanidino-scyllo-inositol 4-phosphatase; 1-guanidino-1-deoxy-scyllo-inositol-4-P phosphohydrolase

Reaction:
* 1-guanidino-1-deoxy-scyllo-inositol 4-phosphate + H2O = 1-guanidino-1-deoxy-scyllo-inositol + phosphate

Reactions in KEGG:
* 1-Guanidino-1-deoxy-scyllo-inositol 4-phosphate + H2O <=> 1-Guanidino-1-deoxy-scyllo-inositol + Orthophosphate (R03496)

Substrates:
* 1-guanidino-1-deoxy-scyllo-inositol 4-phosphate; H2O

Products:
* 1-guanidino-1-deoxy-scyllo-inositol; phosphate

Pathways:
* Streptomycin biosynthesis (map00521)
* Biosynthesis of secondary metabolites (map01110)

History:
* EC 3.1.3.40 created 1976

References:
* Walker MS and Walker JB. Streptomycin biosynthesis. Separation and substrate specificities of phosphatases acting on guanidinodeoxy-scyllo-inositol phosphate and streptomycin-(streptidino)phosphate. J Biol Chem 246:7034-40 (1971) PMID:4331203
